Curated chemical-gene interactions, Comparative Toxicogenomics Database
Organism: organism not stated

Interactions in context:
- the compound inhibits the reaction [AGT protein modified form results in increased secretion of Superoxides] (PMID 15944212)

Compound: boldine (MeSH C011686)
